Regulated entity: CDK5R1
Type: protein
Organism: Homo sapiens
Identifier: Q15078
Protein name: Cyclin-dependent kinase 5 activator 1

Curated causal relations that act on it:
- AATK (Serine/threonine-protein kinase LMTK1) up-regulates CDK5R1 by binding.
  Evidence (PMID 14521924; Homo sapiens, HEK-293 cell, brain): Apoptosis-associated tyrosine kinase is a cdk5 activator p35 binding protein.
- CHN1 (N-chimaerin) up-regulates CDK5R1 by binding.
  Evidence (PMID 15013773; Homo sapiens): _-chimaerin was identified to interact with the p35 activator of cdk5. The complex of _-chimaerin, cdk5 and p35 is enzymatically functional
- CAPN1 (Calpain-1 catalytic subunit) up-regulates the activity of CDK5R1 by cleavage.
  Evidence (PMID 25969760; Homo sapiens, Alzheimer disease specific cell type): Calpains also modulate the activity of CDK5. Physiologically, CDK 5 is activated by p35 and its cleaved product p25. The latter has a longer half life than p35 and therefore it is a more potent activator of CDK5. The cleavage of p35 to p25 is mediated by calpain
- CAPN2 (Calpain-2 catalytic subunit) up-regulates the activity of CDK5R1 by cleavage.
  Evidence (PMID 25969760; Homo sapiens, Alzheimer disease specific cell type): Calpains also modulate the activity of CDK5. Physiologically, CDK 5 is activated by p35 and its cleaved product p25. The latter has a longer half life than p35 and therefore it is a more potent activator of CDK5. The cleavage of p35 to p25 is mediated by calpain
- CAPN3 (Calpain-3) up-regulates the activity of CDK5R1 by cleavage.
  Evidence (PMID 25969760; Homo sapiens): Calpains also modulate the activity of CDK5. Physiologically, CDK 5 is activated by p35 and its cleaved product p25. The latter has a longer half life than p35 and therefore it is a more potent activator of CDK5. The cleavage of p35 to p25 is mediated by calpain
- CDK5 (Cyclin-dependent kinase 5) down-regulates CDK5R1 by phosphorylation at Thr138 (PAVTSAGtPKRVIVQ), Ser8 (MGTVLSLsPSYRKAT).
  Evidence (PMID 18326489; Homo sapiens): P35 phosphorylation by cdk5 interferes with the microtubule-binding and polymerizing activities of p35. Using a mutational approach, we found that only phosphorylation at thr-138, one of the two residues primarily phosphorylated in vivo, inhibits the polymerizing activity
  Evidence (PMID 18326489; Homo sapiens): When overexpressed with cdk5, a large fraction of the double mutant p35(s8a/t138a) co-sedimented with microtubules (fig. 5b), further supporting the idea that the phosphorylation at these two residues by cdk5 is inhibitory to the microtubule association.
- SIK2 (Serine/threonine-protein kinase SIK2) down-regulates CDK5R1 by phosphorylation at Ser91 (ENLKKSLsCANLSTF).
  Evidence (PMID 24561619; Homo sapiens): Sik2 phosphorylates p35 at ser 91, to trigger its ubiquitylation by pja2 and promote insulin secretion. _-cell knockout of sik2 leads to accumulation of p35 and impaired secretion
- HNRNPA2B1 (Heterogeneous nuclear ribonucleoproteins A2/B1) represses the expression of CDK5R1 by transcriptional regulation (indirect).
  Evidence (PMID 24792867; Homo sapiens): Hnrnpa2/b1 protein directly interacts with the r1 and r2 regions ofcdk5r13_-utr and displays a negative regulatory activity on its expression